Organism: Homo sapiens

Ligands in cell-cell communication lists:
CEACAM6 (Cell adhesion molecule CEACAM6): listed by CellPhoneDB (via LIANA), Cellinker (via LIANA), ConnectomeDB2025, ICELLNET v2, LRdb, NicheNet v2, connectomeDB2020; Cell adhesion; plasma membrane ligand; PMID 35922511, 11590190
CEACAM1 (Cell adhesion molecule CEACAM1): listed by CellChatDB v2, CellPhoneDB v5, ConnectomeDB2025, ICELLNET v2; CEACAM signalling; cell-cell contact; Adhesion by CEAM; adhesion-adhesion; Cell adhesion; PMID 24743304, 35922511
CEACAM5 (Cell adhesion molecule CEACAM5): listed by Cellinker (via LIANA), NicheNet v2
TECTB (Beta-tectorin): listed by NicheNet v2

Receptor: CEACAM8
Protein name: Cell adhesion molecule CEACAM8